Pathway figure: Toll-Like Receptors in Chronic Pain
Paper: Toll-Like Receptors in Chronic Pain. Lauren Nicotra, et al. Exp Neurol. ;234(2):316-329. PMC3303935, F1
Text mining of the figure suggests these Homo sapiens genes: TLR7, CXCL8, MYD88, LTA, CD14, HMGB1, TLR2, IRF3, TLR3, IL1B, CCL3, CXCL10, TLR9, TLR5, TLR4

Caption: Numerous TLRs are expressed and activated in astrocytes including TLRs 2, 3, 4, 5, 7, and 9. Several ligands have been found to activate certain TLRs in astrocytes including, but not limited to: lipoteichoic acid (LTA) (TLR2), soluble CD14 (TLR2), peptidoglycan (PGN) (TLR2, TLR4 TLR9), flagellin (TLR2, TLR4, TLR9), bacterial CpGs (TLR4, TLR5), high mobility group box-1 (HMGB1) (TLR2, TLR4), double-stranded RNA (dsRNA) (TLR3), lipopolysaccharide (LPS) (TLR4, TLR9) and Imiquimod (TLR7). Upon astrocytic TLR activation, numerous mediators are released, resulting in proinflammation. Such mediators include the proinflammatory cytokines: interleukin-6 (IL-6), interleukin-1alpha (IL-1α), tumor necrosis factor-alpha (TNF-α), IL-5, IL-13, IL-12p40, in addition to numerous proinflammatory mediators and chemokines: monocyte chemotactic protein-1 (MCP-1), reactive oxygen species (ROS), RANTES, interferon-beta (IFN-β), CXCL10, CCL5, inducible nitric oxide synthase (iNOS) and nitric oxide (NO). All TLRs, are known to signal via the MyD88 pathway excluding TLR3 which utilises the Toll/IL1 receptor (TIR) adaptor protein TRIF (Toll-receptor-associated activator of interferon), and TLR4 which can signal via both MyD88 and TRIF. Upon astrocytic TLR activation however, certain signalling components have been shown to be upregulated. TLR2 activation in astrocytes for example, has been demonstrated to utilise the co-receptor CD14. Furthermore, upon TLR4 activation, the TRIF-dependent pathway of TLR4 signalling has been shown to be inactive in astrocytes and utilizes the co-receptors MD-2 and CD14. (; ; ; ; ; ; ; ).
